The Prokaryotic Molybdopterin-containing Oxidoreductase (PMO) Family (TC 5.A.3)
============================================================

Transporter Classification Database family. Class 5: Transmembrane Electron Carriers; subclass 5.A: Transmembrane 2-electron transfer carriers. Superfamily: Iron-Sulfur Protein (ISP) Superfamily.

Bacterial genomes encode an extensive range of respiratory enzymes that enable respiratory metabolism with a diverse group of reducing and oxidizing substrates under both aerobic and anaerobic growth conditions. An important class of enzymes is the complex iron-sulfur molybdoenzyme (CISM) family (Rothery et al., 2008). This class consists of the following subunits. (i) A molybdo-bis(pyranopterin guanine dinucleotide) (Mo-bisPGD) cofactor-containing catalytic subunit that also contains a cubane [Fe-S] cluster (FS0). (ii) A four-cluster protein (FCP) subunit that contains 4 cubane [Fe-S] clusters (FS1-FS4). (iii) A membrane anchor protein (MAP) subunit which anchors the catalytic and FCP subunits to the cytoplasmic membrane. Rothery et al. (2008) define the CISM family of enzymes on the basis of emerging structural and bioinformatic data, and show that the catalytic and FCP subunit architectures appear in a wide range of bacterial redox enzymes. They evaluate evolutionary events involving genes encoding the CISM catalytic subunit that resulted in the emergence of the complex I (NADH:ubiquinone oxidoreductase) Nqo3/NuoG subunit architecture. They also trace a series of evolutionary events leading from a primordial Cys-containing peptide to the FCP architecture. Finally, many of the CISM archetypes and related enzymes rely on the tat translocon to transport fully folded monomeric or dimeric subunits across the cytoplasmic membrane.

The membrane-bound nitrate reductase-A (NR-A) (NarGHI; α2β2γ4, β, and γ in E. coli; also called NR-1) employs a redox loop to couple quinol oxidation to the equivalent of proton translocation, thereby generating a proton motive force (pmf) during anaerobic respiration. In this process, ubiquinol oxidation by the cytochrome b subunit (NarI) occurs at the periplasmic side of the membrane, releasing two protons, and nitrate reduction by NarG occurs in the cytoplasm, consuming two protons to form water. There is therefore a net loss of H+ in the cytoplasm and a net gain of H+ in the periplasm with transmembrane electron flow from the periplasm to the cytoplasm, generating a pmf, negative inside (Rothery et al., 2007).

NarGHI contains Mo-molybdopterin guanine dinucleotide, FMN(H2), selenocysteine, five iron-sulfur centers and diheme cytochrome b556. The enzyme is strongly inhibited by azide (N3-). Synthesis is maximal during anaerobic growth in the presence of nitrate. The α-subunit (NarG; 1247 aas) is the site of NO3- reduction to NO2-. The molybdenum cofactor, selenocysteine, FMNH2 and one iron-sulfur center are all present in NarG. The NarH (β) subunit (512 aas) contains four more iron sulfur centers. The NarI (γ) subunit (225 aas; 5 putative TMSs) is the integral membrane b-type cytochrome that anchors the α and β subunits to the membrane on the cytoplasmic side and oxidizes quinol on the periplasmic side (Jormakka et al., 2002; Rothery et al., 2007).

Like NR-A, formate dehydrogenase (FDH) is a three subunit enzyme (FdnGHI) homologous to nitrate reductase-A. It has an α2β2γ 4 subunit composition and contains the same cofactors as does nitrate reductase. The dehydrogenase transfers an electron pair across the membrane from formate (in) to quinone (out). It probably uses the same mechanism as that described above for nitrate reductase.

The soluble α-subunits of NR-A and FDH are homologous to the α-subunits of other soluble molybdo-cofactor proteins such as DMSO reductase, TMAO reductase, biotin sulfoxide reductase and thiosulfate reductase. The soluble β-subunits of NR-A and FDH show some sequence similarity to subunit F of the tungstate-containing formyl methanofuran dehydrogenase of Methanobacterium thermoautotrophicum (TC #3.D.8.1.1). Additionally they are homologous to β-subunits of the oxidoreductases cited above plus selenate reductase, tetrathionate reductase, polysulfide reductase, hydrogenases, carbon monoxide reductase, ferridoxin, polyferridoxin, etc. The NarI (γ) subunit is more sequence divergent than the α or β subunits but is homologous to a subunit in the archaeal heterodisulfide reductase (TC #3.D.7). The FdnI (γ) subunit of FDH has 4 predicted TMSs in contrast to NarI which has 5. The NarJ protein (P11351, sometimes called the δ-subunit) is required for assembly of the NR-cytochrome b complex.

The net overall reaction catalyzed by NR-A is probably:

nitrate (NO3-) (in) + quinol (out) + 2H+ (in) → nitrite (NO2-) (in) + quinone (out) + 2H+ (out) + H20 (in).

The overall reaction catalyzed by formate dehydrogenase is probably:

formate (HCO2-) (in) + quinone (out) + 2H+ (out) → CO2 (in) + quinol (out) + H+ (in).

The net transmembrane electron transfer reactions for NR-A and FDH, and probably other homologous enzymes are:

(a) 2e- (out) → 2e- (in) (NR-A)

(b) 2e- (in) → 2e- (out) (FDH)